Schematic of a proposed accumulation and movement pathway for TMV within cells
The cell biology of Tobacco mosaic virus replication and movement. Chengke Liu, et al. Front Plant Sci. 2013;4:12. PMC3568708, FIGURE 1

Schematic of a proposed accumulation and movement pathway for TMV within cells. To simplify the model we do not address the possibility that the MP or any other viral protein moves within the cell, with or without viral RNA, independently of the virus replication complex. Also, we do not address the possibility that host proteins involved in virus accumulation and movement traffic independently from the virus complexes to support these activities. TMV capsid enters through an opening within the cell wall (CW) and plasma membrane (PM) or through pinocytosis after wounding (a). TMV RNA is released from the capsid at the site of viral RNA (vRNA) granule formation (b). The granules are associated with the endoplasmic reticulum (ER), which may serve as the replication site on transport of the vRNA to cortical vertices or perinuclear regions of the ER. Transport to these locations requires microfilaments (MF) (c). Other membranes such as the vacuolar (V) membrane may serve as a scaffold for virus replication, but this requires further analysis. A virus replication complex (VRC) is formed in the cortical vertices or perinuclear region of the ER (d). VRCs contain vRNA, movement protein (MP), replication proteins and host proteins. TOM1, a membrane protein, interacts with replication proteins and serves as an anchor between the replication proteins and a host membrane, which may be ER (TOM1?), vacuole (TOM1) or another membrane (e). For TMV intercellular movement, VRCs move from sites of replication to plasmodesmata (PD). Elongation factor 1A (EF-1A) interacts with vRNA, replication proteins, MFs and microtubules (MTs) and influences TMV movement. It is unclear if this influence is on sustained movement associated with clearance of virus components within the cell, or with initial movement: we have placed it with initial movement and with the MF (f). An interaction between two host proteins, a class II KNOTTED 1-like protein (NTH201) and a DnaJ-like protein (MPIP1), and the TMV MP also may aid transport of virus to the PD (g), although again it is unclear if this interaction aids initial or sustained movement. Movement of the VRC to the PD requires membrane, and may be influenced by actomyosin (MF and myosin) and MT (h). The influence of the MT end-binding protein (EB1a) on virus movement is placed during transport to the PD (h). MP microfilament severing activity at the PD is proposed to eliminate F-actin-like structures at the PD to increase the PD size exclusion limit SEL (i). In addition, interaction between the MP and the ankyrin repeat containing protein (ANK) is correlated with an increase of the PD SEL through a decrease in callose at the PD neck (j). vRNA transports through PD within a VRC or simply with vRNA and MP, the latter being phosphorylated (MPP) in the PD to release the vRNA for translation in the next cell (k; ; ). After vRNA transfer to the neighboring cell, VRC remnants associate with endosomes (E; possibly pre-vacuolar vesicles) for transport to vacuoles, potentially through interaction of the vesicle fusing protein, synaptotagmin, with the MP (l). Transport is proposed to involve the actomyosin network. Likely prior to this transport, CELL-DIVISION CYCLE protein48 (CDC48) extracts the MP from the ER-associated VRC for attachment to the MT and later degradation (m). N, nucleus.
